SLC6A1 (Homo sapiens): relations recorded in Comparative Toxicogenomics Database
Gene-to-gene relations here were derived automatically, often by joining two papers through a shared chemical. They need not mean that one gene acts on the other.

SLC6A1 changes the state of CHRNA5 [PMID 8388298, 15981712, 21748804, 28621878]; CHRNB1 [PMID 8388298, 15981712, 21748804, 28621878]; GABBR1 [PMID 11125035, 15627515, 15981712, 21748804, 28621878]; GABBR2 [PMID 11125035, 15627515, 15981712, 21748804, 28621878]; GABRA1 [PMID 1977069, 9316872, 10825391, 11137757, 11812690, 12939268 and 13 more]; GABRA2 [PMID 10683198, 15981712, 21748804, 28621878, 29038840]; GABRA4 [PMID 15981712, 18762200, 21748804, 28621878, 29038840]; GABRA6 [PMID 9316872, 15981712, 21748804, 28621878, 29038840]; GABRB1 [PMID 1977069, 10683198, 10825391, 15981712, 21111751, 21748804 and 2 more]; GABRB2 [PMID 11137757, 11812690, 12939268, 14637376, 15981712, 18275132 and 9 more]; GABRB3 [PMID 9316872, 15981712, 18762200, 21111751, 21748804, 28621878 and 1 more]; GABRD [PMID 15981712, 18762200, 21748804, 28621878, 29038840]; GABRE [PMID 15981712, 21748804, 28621878]; GABRG1 [PMID 15981712, 21748804, 28621878, 29038840]; GABRG2 [PMID 9316872, 11137757, 11812690, 12939268, 14637376, 15981712 and 10 more].
SLC6A1 is affected by 17beta-estradiol [PMID 20106945]; 2-palmitoylglycerol [PMID 37199045]; CGP 52608 [PMID 28238834]; N-Nitrosopyrrolidine [PMID 32234424]; Niflumic acid [PMID 15981712]; aflatoxin B1 [PMID 20106945, 27153756]; benzo[a]pyrene [PMID 27901495, 32234424]; benzo[e]pyrene [PMID 30157460]; bosentan [PMID 29761207]; cyclosporin A [PMID 20106945]; doxorubicin [PMID 29803840]; entinostat [PMID 27188386]; ethylparaben [PMID 37690743]; iron dichloride [PMID 35984750]; lead(0) [PMID 28903495]; methapyrilene [PMID 30157460]; perfluorononanoic acid [PMID 32588087]; perfluorooctane-1-sulfonic acid [PMID 32588087]; perfluorooctanoic acid [PMID 32588087]; sodium arsenite [PMID 29301061, 36209798, 37682722]; tiagabine [PMID 15788781]; troglitazone [PMID 25572481]; valproic acid [PMID 23179753, 25979313, 27188386, 28001369].
SLC6A1 is in a complex with RORA.